MNXR122614: reaction in the MetaNetX namespace

Reaction: rotenone (MNXM1140728) + a reduced two electron carrier (MNXM36) = (6aS,12aS)-9-hydroxy-2,3-dimethoxy-8-(3-methylbut-2-enyl)-6a,12a-dihydro-6H-[1]benzopyrano[3,4-b][1]benzopyran-12-one (MNXM6424) + Acceptor (MNXM8975)
Not balanced or not checked.
Compounds:
- rotenone (MNXM1140728; chebi:28201), C23H22O6, charge 0, SMILES C=C(C)[C@H]1CC2=C(C=CC3=C2O[C@@H]2COC4=C(C=C(OC)C(OC)=C4)[C@@H]2C3=O)O1
- a reduced two electron carrier (MNXM36; metacycM:Donor-H2), H4*, charge 0, SMILES [H][*]([H])([H])[H]
- (6aS,12aS)-9-hydroxy-2,3-dimethoxy-8-(3-methylbut-2-enyl)-6a,12a-dihydro-6H-[1]benzopyrano[3,4-b][1]benzopyran-12-one (MNXM6424; chebi:92599), C23H24O6, charge 0, SMILES COC1=C(OC)C=C2C(=C1)OC[C@H]1OC3=C(C=CC(O)=C3CC=C(C)C)C(=O)[C@@H]21
- Acceptor (MNXM8975; keggC:C00028)

The same reaction in each source database:
- MetaCyc RXN-9061: rot-2'-enonate + an oxidized electron carrier + H+ => rotenone + a reduced two electron carrier
- ModelSEED rxn43668: H+ + Acceptor + rot-2'-enonate = Rotenone + Donor-H2
